MNXR169972: reaction in the MetaNetX namespace

Reaction: UDP + H(+) + 17beta-estradiol 2-O-(beta-D-glucuronate) = UDP-alpha-D-glucuronate + 2-hydroxy-17beta-estradiol
Mass and charge balanced.
Compounds:
- UDP (MNXM1102128; chebi:58223), C9H11N2O12P2, charge -3, SMILES O=C1C=CN([C@@H]2O[C@H](COP(=O)([O-])OP(=O)([O-])[O-])[C@@H](O)[C@H]2O)C(=O)N1
- H(+) (MNXM1; mnx:PROTON), H, charge 1, SMILES [H+]
- 17beta-estradiol 2-O-(beta-D-glucuronate) (MNXM745106; chebi:136933), C24H31O9, charge -1, SMILES C[C@]12CC[C@@H]3C4=C(C=C(O)C(O[C@@H]5O[C@H](C(=O)[O-])[C@@H](O)[C@H](O)[C@H]5O)=C4)CC[C@H]3[C@@H]1CC[C@@H]2O
- UDP-alpha-D-glucuronate (MNXM1104890; chebi:58052), C15H19N2O18P2, charge -3, SMILES O=C1C=CN([C@@H]2O[C@H](COP(=O)([O-])OP(=O)([O-])O[C@H]3O[C@H](C(=O)[O-])[C@@H](O)[C@H](O)[C@H]3O)[C@@H](O)[C@H]2O)C(=O)N1
- 2-hydroxy-17beta-estradiol (MNXM733546; chebi:28744), C18H24O3, charge 0, SMILES C[C@]12CC[C@@H]3C4=C(C=C(O)C(O)=C4)CC[C@H]3[C@@H]1CC[C@@H]2O

The same reaction in each source database:
- Rhea 53032: 2-hydroxy-17beta-estradiol + UDP-alpha-D-glucuronate = 17beta-estradiol 2-O-(beta-D-glucuronate) + UDP + H(+)
